Main mechanisms contributing to endothelial dysfunction
A Narrative Review on Nitrate-Rich Diets as Adjuncts to Antihypertensive Therapy: Enhancing Treatment Efficacy via Oxidative Stress Modulation. Mila Silva-Cunha, et al. Biomedicines. 2026 Jan;14(1). PMC12839236, F1

Main mechanisms contributing to endothelial dysfunction. Elevated levels of LDL and endothelin-1 (ET-1) promote cellular oxidative stress by activating NADPH oxidase (NOX), leading to increased intracellular ROS. Hyperglycemia enhances the formation of O-linked N-acetylglucosamine (O-GlcNAc), which competes with eNOS for phosphorylation. In insulin-resistant states, mutations in the gene encoding insulin receptor substrate-1 (IRS-1) impair its ability to phosphorylate eNOS via the PI3K/Akt signaling pathway, resulting in reduced eNOS activation and NO production. Parts of the figure were drawn using pictures from Servier Medical Art. Servier Medical Art by Servier is licensed under a Creative Commons Attribution 4.0 unported license
